biotin-carboxyl carrier protein assembly

Source: MetaCyc pathway diagram

Processes:
1. 2 a [biotin carboxyl-carrier protein]-N6-biotinyl-L-lysine => a [biotin carboxyl-carrier-protein dimer]-N6-biotinyl-L-lysine
2. a [biotin carboxyl-carrier-protein dimer]-N6-biotinyl-L-lysine + hydrogencarbonate + ATP => phosphate + H+ + a [carboxyl-carrier protein dimer]-N6-carboxybiotinyl-L-lysine + ADP
   catalysed by: biotin carboxylase; acetyl-CoA carboxylase 2; AccC; acyl CoA carboxylase holoenzyme (acyl CoA carboxylase biotin carboxyl carrier protein subunit, acyl CoA carboxylase biotin carboxylase subunit, acyl CoA carboxylase carboxyltransferase subunit); acyl CoA carboxylase (AccC, PccB, AccB); acetyl-CoA carboxylase 1; AccC (inhibited by biotin, phosphonoacetate)
3. a [carboxyl-carrier protein dimer]-N6-carboxybiotinyl-L-lysine + acetyl-CoA => malonyl-CoA + a [biotin carboxyl-carrier-protein dimer]-N6-biotinyl-L-lysine
   catalysed by: acetyl-CoA carboxyltransferase (AccD, AccA) (inhibited by moiramide B, dethiobiotin, an acyl-[acyl-carrier protein], a pyrrolidine dione); acetyl-/propionyl-coenzyme A carboxylase (AccA3, AccD6); acyl CoA carboxylase holoenzyme (acyl CoA carboxylase biotin carboxyl carrier protein subunit, acyl CoA carboxylase biotin carboxylase subunit, acyl CoA carboxylase carboxyltransferase subunit); acyl CoA carboxylase (AccC, PccB, AccB) (needs or is activated by Mg2+) (inhibited by coenzyme A, succinyl-CoA, (R)-methylmalonyl-CoA, malonyl-CoA); acetyl-CoA carboxyltransferase (AccA, AccD); acetyl-CoA carboxylase 2; acetyl-CoA carboxyltransferase (At2g38040, acetyl-CoA carboxyltransferase β subunit); acetyl-CoA carboxylase 1
4. a [biotin carboxyl-carrier protein]-L-lysine + ATP + biotin => diphosphate + H+ + a [biotin carboxyl-carrier protein]-N6-biotinyl-L-lysine + AMP
   catalysed by: BirA (needs or is activated by ATP, Mg2+); biotin holocarboxylase synthetase [chloroplast] (needs or is activated by Mg2+ [chloroplast]) (inhibited by EDTA [chloroplast])

Identifier: PWY0-1264
